MNXR167202: reaction in the MetaNetX namespace

Reaction: tetracosenoyl-CoA (MNXM162487) + heptadecasphing-4-enine (MNXM45087) = CoA (MNXM727276) + N-tetracosenoyl-heptadecasphing-4-enine (MNXM728999)
Not balanced or not checked.

The same reaction in each source database:
- Rhea 36743: tetracosenoyl-CoA + heptadecasphing-4-enine = N-tetracosenoyl-heptadecasphing-4-enine + CoA + H(+)
